# UDP-2,4-diacetamido-2,4,6-trideoxy-beta-L-gulopyranose hydrolase / UDP-2-acetamido-4-(D-alanylamino)-2,4,6-trideoxy-alpha-D-mannopyranose hydrolase
KEGG ortholog K24283
Symbol: elg6, lea6
EC: 3.6.1.-

## Reactions catalysed
* UDP-2-acetamido-4-(D-alanylamino)-2,4,6-trideoxy-alpha-D-mannopyranose + H2O <=> 2-Acetamido-4-(D-alanylamino)-2,4,6-trideoxy-D-mannopyranose + UDP (R12559)
* UDP-2,4-diacetamido-2,4,6-trideoxy-beta-L-gulose + H2O <=> 2,4-Diacetamido-2,4,6-trideoxy-beta-L-gulose + UDP (R12564)

## Pathways
* O-Antigen nucleotide sugar biosynthesis (map00541)
* Metabolic pathways (map01100)
* Biosynthesis of nucleotide sugars (map01250)

## Modules
* CMP-8eLeg5Ac7Ac biosynthesis, UDP-GlcNAc => CMP-8eLeg5Ac7Ac (M01008)
* CMP-Leg5Ac7Ala biosynthesis, UDP-GlcNAc => CMP-Leg5Ac7Ala (M01012)

## Cross-references
* COG: COG0517 COG1208

## References
* Perepelov AV et al. Structure of the O-antigen and characterization of the O-antigen gene cluster of Escherichia coli O108 containing 5,7-diacetamido-3,5,7,9-tetradeoxy-L-glycero-D-galacto-non-2-ulosonic (8-epilegionaminic) acid. Biochemistry (Mosc) 75:19-24 (2010) doi:10.1134/s0006297910010037
* DebRoy C et al. Comparison of O-Antigen Gene Clusters of All O-Serogroups of Escherichia coli and Proposal for Adopting a New Nomenclature for O-Typing. PLoS One 11:e0147434 (2016) doi:10.1371/journal.pone.0147434
* Li X et al. Structural and genetic characterization of the O-antigen of Escherichia coli O161 containing a derivative of a higher acidic diamino sugar, legionaminic acid. Carbohydr Res 345:1581-7 (2010) doi:10.1016/j.carres.2010.04.008
* McDonald ND et al. Structural and functional characterization of a modified legionaminic acid involved in glycosylation of a bacterial lipopolysaccharide. J Biol Chem 293:19113-19126 (2018) doi:10.1074/jbc.RA118.004966
